Proposed gene regulation pathway of oxalate metabolism in response to MCQ
Gene Expression Analysis of Copper Tolerance and Wood Decay in the Brown Rot Fungus Fibroporia radiculosa. Juliet D. Tang, et al. Appl Environ Microbiol. 2013 Mar;79(5):1523-1533. PMC3591939, F4

Proposed gene regulation pathway of oxalate metabolism in response to MCQ. The green- and apricot-shaded areas denote the mitochondria and the peroxisome, respectively. The double lines represent the cell membrane. Red and blue text colors indicate that a gene was more highly expressed before or after the MCQ-treated wood showed high strength loss, respectively (FDR < 1E−4). TCA, tricarboxylic acid cycle; GLOX, glyoxylate cycle; CS, citrate synthase, gene 6899; AH, aconitate hydratase, gene 7902; AP, succinate/fumarate antiporter, gene 5088; ICL, gene 415; ODH, 2-oxoglutarate dehydrogenase e1 component, gene 4245; GDH, gene 1257; ODC1, gene 7157; ODC2, gene 6399. Based on reference (copyright 2001 National Academy of Sciences USA).
